A drug

## Properties
- Formula: C24H18F2N2O5
- Exact mass: 452.1184
- Mol weight: 452.41

## Efficacy
- CFTR corrector

## Targets
- CFTR (ABCC7)

## Pathways of the targets
- ABC transporters (hsa02010)
- Gastric acid secretion (hsa04971)
- Pancreatic secretion (hsa04972)
- Bile secretion (hsa04976)

This drug is Lumacaftor (USAN/INN).
KEGG drug D10134

## Classification
- Target-based classification of drugs > Transporters > ABC transporters > ABCC subfamily > CFTR (ABCC7)

## Comment
- CFTR gene mutation: F508del
- Treatment of cystic fibrosis
- Product (mixture): D10685<US>

## Cross-references
- CAS: 936727-05-8
- PubChem: 135626852
- ChEBI: 90951
- PDB-CCD: VX8[PDBj]
- LigandBox: D10134
